# UDP-N-acetyl-D-glucosamine + G10818 <=> UDP + G13029
KEGG reaction R07624

Equation:
UDP-N-acetyl-D-glucosamine + G10818 <=> UDP + G13029

Enzymes:
* (EC 2.4.1.-)

Orthologs:
* mannosyl alpha-1,6-glycoprotein beta-1,6-N-acetyl-glucosaminyltransferase, isozyme B (MGAT5B, K09661): human MGAT5B
